beta-pinene
Rattus norvegicus, Comparative Toxicogenomics Database, MeSH C010789

Beta-pinene results in increased expression of protein:
- Vip (PMID 20934418)
